Relations of Homo sapiens NUDT17 in Comparative Toxicogenomics Database, through Pathway Commons

NUDT17 is affected by 2,3,7,8-tetrachlorodibenzodioxine [PMID 22574217]; N(alpha)-methyl-L-tryptophan [PMID 31054353]; atrazine [PMID 22378314, 25929836, 31315571]; cisplatin [PMID 27392435]; doxorubicin [PMID 29803840]; sunitinib [PMID 31533062].